Automatic matches of the figure's words to Homo sapiens gene names (unchecked): SLC7A11, SLC3A2, G6PD
Automatic matches of the figure's words to Mus musculus gene names (unchecked): Slc7a11, Slc3a2, gp

Caption: This study uncovers the therapeutic mechanism of RRx-001 in hepatocellular carcinoma (HCC): by inhibiting G6PD, it reduces NADPH levels, leading to redox imbalance and F-actin contraction, thereby inducing disulfidptosis—a process that can be partially reversed by TCEP. Meanwhile, RRx-001 promotes the release of DAMPs, activating immunogenic cell death (ICD). In vivo, RRx-001 significantly inhibits tumor growth, enhances T-cell infiltration, promotes M1 macrophage polarization, downregulates PD-L1 expression, and strengthens anti-tumor immunity through T cell-related pathways. With both metabolic and immunomodulatory effects, RRx-001 provides a basis for novel HCC therapies, and future research could explore its synergistic effects with immune checkpoint inhibitors
Paper: RRx-001 inhibits G6PD to deplete NADPH and trigger disulfidptosis coupled with DAMP-mediated immunogenic cell death in hepatocellular carcinoma. Hailian Huang, et al. Cell Death Discov. 2026;12(NA). PMC13144330, F0
Pathway figure: RRx-001 inhibits G6PD to deplete NADPH and trigger disulfidptosis coupled with DAMP-mediated immunogenic cell death in hepatocellular carcinoma
